Tetrahydrofolate interconversion in Pseudomonas fluorescens (strain ATCC BAA-477 / NRRL B-23932 / Pf-5)

Class: One-carbon metabolism

Member: Bifunctional protein FolD, gene folD (PFL_3992), UniProt Q4K9J4, EC 1.5.1.5, 3.5.4.9
  (6R)-5,10-methylene-5,6,7,8-tetrahydrofolate + NADP(+) = (6R)-5,10-methenyltetrahydrofolate + NADPH [RHEA:22812]
  (6R)-5,10-methenyltetrahydrofolate + H2O = (6R)-10-formyltetrahydrofolate + H(+) [RHEA:23700]
  Function: Catalyzes the oxidation of 5,10-methylenetetrahydrofolate to 5,10-methenyltetrahydrofolate and then the hydrolysis of 5,10-methenyltetrahydrofolate to 10-formyltetrahydrofolate.
  Evidence for the pathway: by sequence model
Member: Serine hydroxymethyltransferase 1, gene glyA1 (PFL_5346), UniProt Q4K5R9, EC 2.1.2.1
  (6R)-5,10-methylene-5,6,7,8-tetrahydrofolate + glycine + H2O = (6S)-5,6,7,8-tetrahydrofolate + L-serine [RHEA:15481]
  Cofactors: pyridoxal 5'-phosphate
  Location: Cytoplasm
  Evidence for the pathway: by sequence model
Member: Serine hydroxymethyltransferase 2, gene glyA2 (PFL_5729), UniProt Q4K4P6, EC 2.1.2.1
  (6R)-5,10-methylene-5,6,7,8-tetrahydrofolate + glycine + H2O = (6S)-5,6,7,8-tetrahydrofolate + L-serine [RHEA:15481]
  Cofactors: pyridoxal 5'-phosphate
  Location: Cytoplasm
  Evidence for the pathway: by sequence model
